Organism: Homo sapiens

Regulation collected from pathway and interaction resources:
FOXP3 (Forkhead box protein P3) regulates transcription of [this gene product] [HTRIdb; PMID 20554955]

Intercellular roles and location: intracellular, transmembrane

Target: CTAGE9
Identifier: A4FU28
Protein name: cTAGE family member 9